Subunit: KIF18A
Organism: Homo sapiens

Complexes listed under this subunit:
KIF18A x2 [PDB; PDB:3lre]
KIF18A, KIFBP [PDB; PDB:7rsi]